MNXR107130: 2-oxoglutarate:[dihydrolipoyllysine-residue succinyltransferase]-lipoyllysine 2-oxidoreductase (decarboxylating, acceptor-succinylating)

Reaction: 2-oxoglutarate + Enzyme N6-(lipoyl)lysine = CO2 + [Dihydrolipoyllysine-residue succinyltransferase] S-succinyldihydrolipoyllysine
Not balanced or not checked.
Compounds:
- 2-oxoglutarate (MNXM1368744; chebi:16810), C5H4O5, charge -2, SMILES O=C([O-])CCC(=O)C(=O)[O-]
- Enzyme N6-(lipoyl)lysine (MNXM741250; keggC:C15972), C8H14NOS2*, charge 0, SMILES [*]NC(=O)CCCC[C@@H]1CCSS1
- CO2 (MNXM13; chebi:16526), CO2, charge 0, SMILES O=C=O
- [Dihydrolipoyllysine-residue succinyltransferase] S-succinyldihydrolipoyllysine (MNXM738208; keggC:C16254), C12H20NO4S2*, charge 0, SMILES [*]NC(=O)CCCC[C@@H](S)CCSC(=O)CCC(=O)O
EC numbers: 1.2.4.2 (oxoglutarate dehydrogenase (succinyl-transferring))

The same reaction in each source database:
- KEGG R01700 (2-oxoglutarate:[dihydrolipoyllysine-residue succinyltransferase]-lipoyllysine 2-oxidoreductase (decarboxylating, acceptor-succinylating)): 2-Oxoglutarate + Enzyme N6-(lipoyl)lysine <=> [Dihydrolipoyllysine-residue succinyltransferase] S-succinyldihydrolipoyllysine + CO2
